1D-myo-inositol 3,4-biphosphate(4-) (Homo sapiens): relations recorded in HumanCyc
These relations were computed from reaction records, so a cited paper may support only one of the underlying steps.

1D-myo-inositol 3,4-biphosphate(4-) is produced from 1D-myo-inositol 1,3,4-trisphosphate(6-).
1D-myo-inositol 3,4-biphosphate(4-) is used to produce 1D-myo-inositol 3-phosphate(2-).